Harmful effects and mechanisms of alcohol
Role of Alcohol Drinking in Alzheimer’s Disease, Parkinson’s Disease, and Amyotrophic Lateral Sclerosis. Bin Peng, et al. Int J Mol Sci. 2020 Apr;21(7):2316. PMC7177420, Figure 1

The harmful effects and mechanisms of alcohol. Chronic and excessive alcohol consumption alters gut microbiota, increases intestinal permeability (leaky gut) and causes brain damage. Lipopolysaccharide (LPS) and peptidoglycan (PGN) from the gut lumen to the systemic circulation are recognized by toll-like receptors (TLRs) expressed by immune cells and induce structural plasticity changes such as ionized calcium-binding adapter molecule 1 (IBA1) and glial fibrillary acidic protein (GFAP), as well as an inflammatory response by the nuclear factor-ĸB (NF-ĸB) pathway. The inflammatory cytokines and mediators, such as interleukin 4 (IL-4), IL-10, reactive oxygen species (ROS), inducible NO synthase (iNOS), IL-1β, IL-6, tumor necrosis factor (TNF)-α, C-C Motif Chemokine Ligand 2 (CCL2) and cyclooxygenase-2 (COX-2) may result in altered neuronal functions and angiogenesis.

Candidate Homo sapiens genes, from OCR of the figure and alias matching: CCL2, IL1B, MT-CO2, GFAP
